Curated chemical-gene interactions, Comparative Toxicogenomics Database
Organism: Mus musculus

Effects on cell and tissue processes:
- the compound results in increased adipose tissue development, in Stromal Cells (PMID 15467912)

Compound: Dalteparin (MeSH D017985)
